EC 1.3.3.12: L-galactonolactone oxidase

Other names: L-xylono-1,4-lactone oxidase
Class: Oxidoreductases (EC 1.-.-.-) > Acting on the CH-CH group of donors (EC 1.3.-.-) > With oxygen as acceptor (EC 1.3.3.-)
Reaction catalysed:
- L-galactono-1,4-lactone + O2 = L-ascorbate + H2O2 + H(+)
Rhea reactions: L-galactono-1,4-lactone + O2 = L-ascorbate + H2O2 + H(+) (RHEA:20617)
Comments:
- Acts on the 1,4-lactones of L-galactonic, D-altronic, L-fuconic, D-arabinic and D-threonic acids.
- Not identical with EC 1.1.3.8 (cf. EC 1.3.2.3).
- Formerly EC 1.1.3.24.
Cofactors recorded on its proteins: FAD (1)
Pathways recorded on its proteins:
- Cofactor biosynthesis; D-erythroascorbate biosynthesis; dehydro-D-arabinono-1,4-lactone from D-arabinose (1)

Swiss-Prot proteins (1 in 1 organisms):
- Candida albicans (strain SC5314 / ATCC MYA-2876) (Yeast): ALO1 (O93852)
